# UBX domain-containing protein 1
KEGG ortholog K14012
Symbol: NSFL1C, UBX1, SHP1

## Pathways
Protein processing in endoplasmic reticulum (map04141)

## Functional classification
KEGG Orthology (KO) > Brite Hierarchies > Protein families: genetic information processing > Membrane trafficking
Membrane trafficking > SNARE > SNARE associated proteins > Others

## Genes in model organisms
Homo sapiens (human): NSFL1C
Mus musculus (house mouse): Nsfl1c
Drosophila melanogaster (fruit fly): p47, CG42383
Caenorhabditis elegans (nematode): ubxn-2
Saccharomyces cerevisiae (budding yeast): SHP1
Arabidopsis thaliana (thale cress): AT3G21660, PUX4, PUX5, PUX3
Rattus norvegicus (rat): Nsfl1c
Danio rerio (zebrafish): nsfl1c
Schizosaccharomyces pombe (fission yeast): ubx3
Oryza sativa japonica (Japanese rice): 4336083, 4341597

## References
Schuberth C et al. Shp1 and Ubx2 are adaptors of Cdc48 involved in ubiquitin-dependent protein degradation. EMBO Rep 5:818-24 (2004) doi:10.1038/sj.embor.7400203
